Organisms with evidence: Pseudomonas aeruginosa, Bacteroides fragilis, Pseudomonas putida F1, Clostridium acetobutylicum ATCC 824, Escherichia coli str. K-12 substr. MG1655, Salmonella enterica subsp. enterica serovar Typhimurium str. LT2, Chlamydomonas reinhardtii, Pseudomonas sp. CF600, Bilophila wadsworthia
Source: MetaCyc

Reactions in order:
1. (2-aminoethyl)phosphonate + pyruvate <=> phosphonoacetaldehyde + L-alanine (EC 2.6.1.37)
   enzyme: 2-aminoethylphosphonate aminotransferase [Pseudomonas aeruginosa], encoded by phnW (PA1310); cofactors: pyridoxal 5'-phosphate; inhibited by carboxymethoxylamine, L-cysteine, ethylphosphonate (competitive), Hg2+, (aminomethyl)phosphonate, propylphosphonate (competitive), hydroxylamine, methylphosphonate (competitive), D-cycloserine
   enzyme: phosphonoacetaldehyde transaminase [Bacteroides fragilis], encoded by aepZ (Q5LE55)
2. H2O + phosphonoacetaldehyde <=> H+ + phosphate + acetaldehyde (EC 3.11.1.1)
   enzyme: phosphonoacetaldehyde hydrolase [Pseudomonas aeruginosa], encoded by phnX (PA1311); inhibited by (1-aminobutyl)phosphonate, (1-aminopropyl)phosphonate, (aminomethyl)phosphonate, 3-phosphonopropanoate, [(S)-1-aminoethyl]phosphonate, ethylphosphonate, propylphosphonate, methylphosphonate, phosphonoformate, butylphosphonate, phosphonoacetate
3. acetaldehyde + coenzyme A + NAD+ <=> acetyl-CoA + NADH + H+ (EC 1.2.1.10)
   enzyme: acylating aldehyde dehydrogenase [Pseudomonas putida], encoded by todI (Q51949)
   enzyme: acetaldehyde dehydrogenase [Clostridium acetobutylicum], encoded by adhE (CA_P0162)
   enzyme: acetaldehyde dehydrogenase [Escherichia coli], encoded by adhE (b1241); cofactors: Fe2+; activated by a thiol, 3-pyridinecarboxaldehyde adenine dinucleotide, NAD+; inhibited by AMP (competitive), guaiacol, ADP-D-ribose, benzaldehyde (competitive), AMP; located in cytosol
   enzyme: acetaldehyde dehydrogenase (acetylating) [Salmonella enterica], encoded by eutE (STM2463)
   enzyme: acetaldehyde dehydrogenase (acetylating) [Escherichia coli], encoded by mhpF (b0351); inhibited by acetaldehyde (competitive); located in cytosol
   enzyme: acetaldehyde dehydrogenase [Chlamydomonas reinhardtii], encoded by ADH1 (A8JI07); located in chloroplast
   enzyme: acetaldehyde dehydrogenase [Escherichia coli], encoded by eutE (b2455); located in cytosol
   enzyme: acetaldehyde dehydrogenase, gene not recorded
   enzyme: aldehyde dehydrogenase, gene not recorded
   enzyme: acetaldehyde dehydrogenase (acylating) [Pseudomonas sp. CF600], encoded by dmpF (Q52060)
   enzyme: acetaldehyde dehydrogenase (acetylating) [Bilophila wadsworthia], encoded by adhE (HMPREF0179_00640)
   enzyme: acetaldehyde dehydrogenase [Pseudomonas putida], encoded by cmtH

Genes (10): phnW, aepZ, phnX, todI, adhE, eutE, mhpF, ADH1, dmpF, cmtH

This is the pathway 2-aminoethylphosphonate degradation I

Identifier: PHOSPHONOTASE-PWY
Synonyms: phosphonotase pathway
Pathway class: 2-Aminoethylphosphonate Degradation
Linked pathways: acetyl-CoA -> TCA cycle I (prokaryotic)
Expected taxonomic range: Bacteria
Key reactions: phosphonoacetaldehyde transaminase
